Pathway: tRNA modification
Organism: Mesorhizobium japonicum (strain LMG 29417 / CECT 9101 / MAFF 303099) (Mesorhizobium loti (strain MAFF 303099))

Class: tRNA modification

Member: tRNA-cytidine(32) 2-sulfurtransferase, gene ttcA (mlr0047), UniProt Q98NP4, EC 2.8.1.-
  cytidine(32) in tRNA + S-sulfanyl-L-cysteinyl-[cysteine desulfurase] + AH2 + ATP => 2-thiocytidine(32) in tRNA + L-cysteinyl-[cysteine desulfurase] + A + AMP + diphosphate + H(+) [RHEA:57048]
  Cofactors: Mg(2+), [4Fe-4S] cluster
  Location: Cytoplasm
  Evidence for the pathway: by sequence model
